Resveratrol (part 33 of 38)
Homo sapiens, Comparative Toxicogenomics Database, MeSH D000077185

- Resveratrol results in increased beta-galactosidase activity, in Neuroglia, Cell Line, Tumor (PMID 25070040)
- [Resveratrol co-treated with pterostilbene] results in decreased C-5 methylation of cytosine, in Mammary Glands, Human, Cell Line, Tumor (PMID 27159275)
- Resveratrol results in increased calcium-mediated signaling, in HEK293 Cells (PMID 20080969)
- [Resveratrol results in increased calcium-mediated signaling] which results in increased activity of CAMKK2 protein, in HEK293 Cells (PMID 20080969)
- Resveratrol results in increased cAMP biosynthetic process, in Hep G2 Cells (PMID 26044878)
- Resveratrol results in increased cAMP biosynthetic process, in Human Umbilical Vein Endothelial Cells (PMID 24145604)
- [TNF protein co-treated with Resveratrol] results in increased cAMP biosynthetic process, in Human Umbilical Vein Endothelial Cells (PMID 24145604)
- Adenylyl Cyclase Inhibitors inhibits the reaction [Resveratrol affects cAMP metabolic process], in Hep G2 Cells (PMID 25943029)
- Adenylyl Cyclase Inhibitors inhibits the reaction [[Resveratrol affects cAMP metabolic process] which results in increased abundance of Cyclic AMP], in Hep G2 Cells (PMID 25943029)
- Resveratrol affects cAMP metabolic process, in Hep G2 Cells (PMID 25943029)
- [Resveratrol affects cAMP metabolic process] which results in increased abundance of Cyclic AMP, in Hep G2 Cells (PMID 25943029)
- Resveratrol results in decreased cell adhesion, in Bone and Bones, Osteoblasts, Cell Line, Tumor (PMID 25605016)
- Resveratrol results in increased cell adhesion, in Fibroblasts, Cell Line (PMID 22933405)
- Resveratrol inhibits the reaction [HMGB1 protein affects cell-cell junction organization], in Lung, Endothelial Cells, Cells, Cultured (PMID 25979658)
- Resveratrol inhibits the reaction [Cadmium results in increased cell chemotaxis], in HCT116 Cells (PMID 34488496)
- Resveratrol inhibits the reaction [Cadmium results in increased cell chemotaxis], in Colon, Cell Line, Tumor (PMID 34488496)
- Resveratrol affects the reaction [Fluorouracil results in decreased cell cycle], in HCT116 Cells (PMID 18497562)
- TP53 affects the reaction [Resveratrol affects the reaction [Fluorouracil results in decreased cell cycle]], in HCT116 Cells (PMID 18497562)
- bafilomycin A inhibits the reaction [Resveratrol inhibits the reaction [Rotenone results in increased cell death]], in Neurons, Cell Line, Tumor (PMID 24451142)
- Cyclosporine inhibits the reaction [Resveratrol results in increased cell death], in Human Umbilical Vein Endothelial Cells, Cells, Cultured (PMID 25656643)
- Resveratrol affects the reaction [Etoposide results in increased cell death], in Bone and Bones, Cell Line, Tumor (PMID 26055805)
- Resveratrol affects the reaction [Vincristine results in increased cell death], in Bone and Bones, Cell Line, Tumor (PMID 26055805)
- Resveratrol inhibits the reaction [Acrolein results in increased cell death], in Retinal Pigment Epithelium, Cell Line (PMID 24008411)
- Resveratrol inhibits the reaction [Arsenic Trioxide results in increased cell death], in Lung, Cell Line, Tumor (PMID 26772155)
- Resveratrol inhibits the reaction [Arsenic Trioxide results in increased cell death], in Hep G2 Cells (PMID 26772155)
- Resveratrol inhibits the reaction [GBA1 protein mutant form results in increased cell death], in Fibroblasts, Cell Line (PMID 26027833)
- Resveratrol inhibits the reaction [Rotenone results in increased cell death], in Neurons, Cell Line, Tumor (PMID 21778691, 24451142)
- Resveratrol inhibits the reaction [[SLC22A6 protein results in increased susceptibility to Methotrexate] which results in increased cell death], in HEK293 Cells (PMID 27377006)
- Resveratrol inhibits the reaction [[SLC22A8 protein results in increased susceptibility to Methotrexate] which results in increased cell death], in HEK293 Cells (PMID 27377006)
- Resveratrol promotes the reaction [Arsenic Trioxide results in increased cell death], in Lung, Cell Line, Tumor (PMID 26772155)
- Resveratrol promotes the reaction [Arsenic Trioxide results in increased cell death], in Hep G2 Cells (PMID 26772155)
- Resveratrol results in increased cell death, in Neuroglia, Cell Line, Tumor (PMID 19827268)
- Resveratrol results in increased cell death, in Blood, Tumor Cells, Cultured (PMID 26549478)
- Resveratrol results in increased cell death, in Human Umbilical Vein Endothelial Cells, Cells, Cultured (PMID 25656643)
- Resveratrol results in increased cell death, in Hep G2 Cells (PMID 26772155)
- Resveratrol results in increased cell death, in Lung, Cell Line, Tumor (PMID 26772155)
- Resveratrol results in increased cell death, in Hypopharynx, Cell Line, Tumor (PMID 27064016)
- Resveratrol results in increased cell death, in HCT116 Cells (PMID 26959057)
- Resveratrol results in increased cell death, in Colon, Cell Line, Tumor (PMID 26959057)
- Resveratrol results in increased cell death, in Bone and Bones, Cell Line, Tumor (PMID 26055805)
- Resveratrol results in increased cell death, in Bronchi, Epithelial Cells, Cell Line, Transformed (PMID 25649257)
- Resveratrol results in increased cell death, in Stomach, Cell Line, Tumor (PMID 26530632)
- Sirolimus promotes the reaction [Resveratrol results in increased cell death], in Neuroglia, Cell Line, Tumor (PMID 19827268)
- SIRT1 protein affects the reaction [Resveratrol results in increased cell death], in HCT116 Cells (PMID 26959057)
- SIRT1 protein affects the reaction [Resveratrol results in increased cell death], in Colon, Cell Line, Tumor (PMID 26959057)
- Sulfaphenazole inhibits the reaction [Resveratrol results in increased cell death], in Human Umbilical Vein Endothelial Cells, Cells, Cultured (PMID 25656643)
- zinc protoporphyrin inhibits the reaction [Resveratrol inhibits the reaction [Rotenone results in increased cell death]], in Neurons, Cell Line, Tumor (PMID 24451142)
- Resveratrol inhibits the reaction [antimony trichloride results in decreased cell growth], in Bronchi, Epithelial Cells, Cell Line (PMID 30055241)
- Resveratrol inhibits the reaction [Arsenic Trioxide results in decreased cell growth], in Breast, Cell Line (PMID 29876539)
- Resveratrol inhibits the reaction [[SOD1 protein mutant form results in increased susceptibility to Thimerosal] which results in decreased cell growth], in Neurons, Cell Line, Tumor (PMID 30503815)
- Resveratrol inhibits the reaction [[SOD1 protein mutant form results in increased susceptibility to Thimerosal] which results in decreased cell growth], in Cerebral Cortex, Neurons, Cells, Cultured (PMID 30503815)
- Resveratrol inhibits the reaction [[[SOD1 protein mutant form results in increased susceptibility to Thimerosal] which results in decreased cell growth] which results in decreased expression of KCNIP3 protein], in Cerebral Cortex, Neurons, Cells, Cultured (PMID 30503815)
- Resveratrol inhibits the reaction [[[SOD1 protein mutant form results in increased susceptibility to Thimerosal] which results in decreased cell growth] which results in increased expression of PDYN mRNA], in Cerebral Cortex, Neurons, Cells, Cultured (PMID 30503815)
- SIRT1 protein affects the reaction [Resveratrol inhibits the reaction [[SOD1 protein mutant form results in increased susceptibility to Thimerosal] which results in decreased cell growth]], in Neurons, Cell Line, Tumor (PMID 30503815)
- 2-(4-morpholinyl)-8-phenyl-4H-1-benzopyran-4-one promotes the reaction [Resveratrol results in increased cell migration], in Connective Tissue, Cell Line, Tumor (PMID 23229870)
- Fluorouracil promotes the reaction [Resveratrol results in decreased cell migration], in HCT116 Cells (PMID 26310874)
- MALAT1 protein inhibits the reaction [Resveratrol results in decreased cell migration], in Colon, Cell Line, Tumor (PMID 24244343)
- MALAT1 protein inhibits the reaction [Resveratrol results in decreased cell migration], in HCT116 Cells (PMID 24244343)
- Resveratrol inhibits the reaction [Cadmium results in increased cell migration], in HCT116 Cells (PMID 34488496)
- Resveratrol inhibits the reaction [Cadmium results in increased cell migration], in Colon, Cell Line, Tumor (PMID 34488496)
- Resveratrol inhibits the reaction [HRAS results in increased cell migration], in Breast, Epithelial Cells, Cell Line, Transformed (PMID 24001813)
- Resveratrol inhibits the reaction [Lipopolysaccharides results in increased cell migration], in Prostate, Cell Line, Tumor (PMID 25069516)
- Resveratrol inhibits the reaction [TGFB1 protein results in increased cell migration], in Colon, Cell Line, Tumor (PMID 25884904)
- Resveratrol promotes the reaction [Fluorouracil results in decreased cell migration], in HCT116 Cells (PMID 26310874)
- Resveratrol promotes the reaction [Temozolomide results in decreased cell migration], in Brain, Cell Line, Tumor (PMID 22530672)
- Resveratrol results in decreased cell migration, in Colon, Cell Line, Tumor (PMID 24244343, 25884904, 26959057)
- Resveratrol results in decreased cell migration, in HCT116 Cells (PMID 24244343, 26310874, 26959057)
- Resveratrol results in decreased cell migration, in Hypopharynx, Cell Line, Tumor (PMID 27064016)
- Resveratrol results in decreased cell migration, in Kidney, Cell Line, Tumor (PMID 26911335)
- Resveratrol results in increased cell migration, in Connective Tissue, Cell Line, Tumor (PMID 23229870)
- [[Resveratrol results in increased response to xenobiotic stimulus] which results in increased susceptibility to Fluorouracil] which results in decreased cell migration, in HCT116 Cells (PMID 26310874)
- SB 203580 promotes the reaction [Resveratrol results in increased cell migration], in Connective Tissue, Cell Line, Tumor (PMID 23229870)
- SIRT1 protein affects the reaction [Resveratrol results in decreased cell migration], in HCT116 Cells (PMID 26959057)
- SIRT1 protein affects the reaction [Resveratrol results in decreased cell migration], in Colon, Cell Line, Tumor (PMID 26959057)
- Arsenic Trioxide promotes the reaction [Resveratrol results in decreased cell population proliferation], in Lung, Cell Line, Tumor (PMID 26772155)
- [Benzo(a)pyrene co-treated with Resveratrol] results in decreased cell population proliferation, in Lung, Epithelial Cells, Cell Line, Tumor (PMID 24289642)
- Butyric Acid promotes the reaction [Resveratrol results in decreased cell population proliferation], in Neuroglia, Cell Line, Tumor (PMID 25070040)
- [cupric chloride co-treated with [Resveratrol co-treated with ferulic acid co-treated with Phloretin]] results in increased cell population proliferation, in Gingiva, Fibroblasts, Cells, Cultured (PMID 22770624)
- [cupric chloride co-treated with [Resveratrol co-treated with ferulic acid co-treated with tetrahydrocurcumin]] results in increased cell population proliferation, in Gingiva, Fibroblasts, Cells, Cultured (PMID 22770624)
- Fluorouracil promotes the reaction [Resveratrol results in decreased cell population proliferation], in Colon, Cell Line, Tumor (PMID 23954321)
- Fluorouracil promotes the reaction [Resveratrol results in decreased cell population proliferation], in HCT116 Cells (PMID 26310874)
- MAT2B mutant form promotes the reaction [Resveratrol results in increased cell population proliferation], in Hepatocytes, Cell Line, Tumor (PMID 23814050)
- MAT2B protein alternative form inhibits the reaction [Resveratrol results in increased cell population proliferation], in Hepatocytes, Cell Line, Tumor (PMID 23814050)
- N-(2-cyclohexyloxy-4-nitrophenyl)methanesulfonamide inhibits the reaction [Resveratrol results in decreased cell population proliferation], in Prostate, Cell Line, Tumor (PMID 29242151)
- NFE2L2 mutant form inhibits the reaction [Resveratrol results in increased cell population proliferation], in HEK293 Cells (PMID 22762504)
- Niacinamide affects the reaction [Resveratrol affects cell population proliferation], in Prostate, Cell Line, Tumor (PMID 23248098)
- [Panobinostat co-treated with Resveratrol] results in decreased cell population proliferation, in Blood, Tumor Cells, Cultured (PMID 22923501)
- Pentetic Acid inhibits the reaction [Resveratrol analog results in decreased cell population proliferation], in Jurkat Cells (PMID 24398169)
- [Phloretin co-treated with ferulic acid co-treated with Resveratrol] inhibits the reaction [cupric chloride results in decreased cell population proliferation], in Tooth, Periodontal Ligament, Cells, Cultured (PMID 22770624)
- PRKAA1 protein affects the reaction [Resveratrol results in decreased cell population proliferation], in Hep G2 Cells (PMID 26044878)
- PRKAA2 protein affects the reaction [Resveratrol results in decreased cell population proliferation], in Hep G2 Cells (PMID 26044878)
- Resveratrol affects cell population proliferation, in Prostate, Cell Line, Tumor (PMID 23248098)
- Resveratrol affects cell population proliferation, in Prostate, Cell Line (PMID 23248098)
- Resveratrol affects cell population proliferation, in Killer Cells, Natural (PMID 23445485)
- [Resveratrol affects cellular response to ionizing radiation] which affects cell population proliferation, in MCF-7 Cells (PMID 29336987)
- Resveratrol analog results in decreased cell population proliferation, in Jurkat Cells (PMID 24398169)
- Resveratrol analog results in decreased cell population proliferation, in MCF-7 Cells (PMID 21851083)
- Resveratrol analog results in decreased cell population proliferation, in HeLa Cells (PMID 21851083)
- Resveratrol analog results in decreased cell population proliferation, in Neurons, Cell Line, Tumor (PMID 21851083)
- Resveratrol analog results in decreased cell population proliferation, in Lung, Epithelial Cells, Cell Line, Tumor (PMID 21851083)
- Resveratrol analog results in decreased cell population proliferation, in U937 Cells (PMID 24044363)
- [Resveratrol co-treated with Clofarabine] affects cell population proliferation, in Epithelial Cells, Cell Line, Transformed (PMID 24924397)
- [Resveratrol co-treated with Clofarabine] promotes the reaction [BCL2L1 mutant form results in decreased cell population proliferation], in Lung, Cell Line, Tumor (PMID 25408576)
- [Resveratrol co-treated with Clofarabine] promotes the reaction [MCL1 mutant form results in decreased cell population proliferation], in Lung, Cell Line, Tumor (PMID 24924397)
- [Resveratrol co-treated with Clofarabine] results in decreased cell population proliferation, in Lung, Cell Line, Tumor (PMID 24924397)
- [Resveratrol co-treated with ferulic acid co-treated with Phloretin] inhibits the reaction [zinc chloride results in decreased cell population proliferation], in Gingiva, Fibroblasts, Cells, Cultured (PMID 22770624)
- [Resveratrol co-treated with ferulic acid co-treated with tetrahydrocurcumin] inhibits the reaction [cupric chloride results in decreased cell population proliferation], in Tooth, Periodontal Ligament, Cells, Cultured (PMID 22770624)
- [Resveratrol co-treated with ferulic acid co-treated with tetrahydrocurcumin] inhibits the reaction [zinc chloride results in decreased cell population proliferation], in Gingiva, Fibroblasts, Cells, Cultured (PMID 22770624)
- [Resveratrol co-treated with Oxygen deficiency] results in decreased cell population proliferation, in MCF-7 Cells (PMID 24975222)
- [Resveratrol co-treated with Temozolomide] results in decreased cell population proliferation, in Astrocytes, Tumor Cells, Cultured (PMID 23522185)
- Resveratrol inhibits the reaction [Acrolein results in decreased cell population proliferation], in Retinal Pigment Epithelium, Cell Line (PMID 24008411)
- Resveratrol inhibits the reaction [ASPG protein results in decreased cell population proliferation], in Killer Cells, Natural, Cell Line, Tumor (PMID 23372833)
- Resveratrol inhibits the reaction [cudraflavone B results in decreased cell population proliferation], in Mouth, Tumor Cells, Cultured (PMID 23881456)
- Resveratrol inhibits the reaction [GBA1 protein mutant form results in decreased cell population proliferation], in Fibroblasts, Cell Line (PMID 26027833)
- Resveratrol inhibits the reaction [Glucose results in decreased cell population proliferation], in Adipose Tissue, Mesenchymal Stem Cells (PMID 27049278)
- Resveratrol inhibits the reaction [Hydrogen Peroxide results in decreased cell population proliferation], in Human Umbilical Vein Endothelial Cells (PMID 23329528)
- Resveratrol inhibits the reaction [Hydrogen Peroxide results in decreased cell population proliferation], in Adipose Tissue, Mesenchymal Stem Cells (PMID 27049278)
- Resveratrol inhibits the reaction [Lipopolysaccharides results in decreased cell population proliferation], in Lung, Epithelial Cells, Cell Line, Tumor (PMID 23363613)
- Resveratrol inhibits the reaction [Oxygen deficiency inhibits the reaction [Doxorubicin results in decreased cell population proliferation]], in MCF-7 Cells (PMID 24975222)
- Resveratrol inhibits the reaction [SIRT1 mutant form results in increased cell population proliferation], in Prostate, Cell Line, Tumor (PMID 23248098)
- Resveratrol inhibits the reaction [[SLC22A6 protein results in increased susceptibility to Methotrexate] which results in decreased cell population proliferation], in HEK293 Cells (PMID 27377006)
- Resveratrol inhibits the reaction [[SLC22A8 protein results in increased susceptibility to Methotrexate] which results in decreased cell population proliferation], in HEK293 Cells (PMID 27377006)
- Resveratrol inhibits the reaction [tert-Butylhydroperoxide results in decreased cell population proliferation], in Human Umbilical Vein Endothelial Cells (PMID 25522270)
- Resveratrol metabolite results in decreased cell population proliferation, in HT29 Cells (PMID 24089405)
- Resveratrol metabolite results in decreased cell population proliferation, in Colon, Cell Line, Tumor (PMID 24089405)
- Resveratrol promotes the reaction [Arsenic Trioxide results in decreased cell population proliferation], in Lung, Cell Line, Tumor (PMID 26772155)
- Resveratrol promotes the reaction [Clofarabine results in decreased cell population proliferation], in Lung, Cell Line, Tumor (PMID 25408576)
- Resveratrol promotes the reaction [Doxorubicin results in decreased cell population proliferation], in MCF-7 Cells (PMID 24161697)
- Resveratrol promotes the reaction [Fluorouracil results in decreased cell population proliferation], in Colon, Cell Line, Tumor (PMID 23954321)
- Resveratrol promotes the reaction [Fluorouracil results in decreased cell population proliferation], in HCT116 Cells (PMID 26310874)
- Resveratrol promotes the reaction [Panobinostat results in decreased cell population proliferation], in U937 Cells (PMID 22923501)
- Resveratrol promotes the reaction [Panobinostat results in decreased cell population proliferation], in Blood, Cell Line, Tumor (PMID 22923501)
- Resveratrol promotes the reaction [Sorafenib results in decreased cell population proliferation], in Kidney, Cell Line, Tumor (PMID 26911335)
- Resveratrol promotes the reaction [Temozolomide results in decreased cell population proliferation], in Astrocytes, Cell Line, Tumor (PMID 23522185)
- Resveratrol promotes the reaction [Temozolomide results in decreased cell population proliferation], in Brain, Cell Line, Tumor (PMID 22530672)
- Resveratrol promotes the reaction [Vorinostat results in decreased cell population proliferation], in U937 Cells (PMID 22923501)
- Resveratrol promotes the reaction [Vorinostat results in decreased cell population proliferation], in Blood, Cell Line, Tumor (PMID 22923501)
- Resveratrol results in decreased cell population proliferation, in Jurkat Cells (PMID 24398169)
- Resveratrol results in decreased cell population proliferation, in MCF-7 Cells (PMID 21851083, 23454376, 24299158)
- Resveratrol results in decreased cell population proliferation, in HeLa Cells (PMID 21851083, 25351437, 26432044)
- Resveratrol results in decreased cell population proliferation, in Neurons, Cell Line, Tumor (PMID 21851083)
- Resveratrol results in decreased cell population proliferation, in Lung, Epithelial Cells, Cell Line, Tumor (PMID 21851083)
- Resveratrol results in decreased cell population proliferation, in Thyroid Gland, Cell Line, Tumor (PMID 23594881)
- Resveratrol results in decreased cell population proliferation, in Colon, Cell Line, Tumor (PMID 21291235, 23954321, 25884904)
- Resveratrol results in decreased cell population proliferation, in Hepatocytes, Cell Line, Tumor (PMID 23814050)
- Resveratrol results in decreased cell population proliferation, in Brain, Astrocytes, Cell Line, Tumor (PMID 23989725)
- Resveratrol results in decreased cell population proliferation, in Connective Tissue, Cell Line, Tumor (PMID 23229870)
- Resveratrol results in decreased cell population proliferation, in HCT116 Cells (PMID 21291235, 24244343, 26310874)
- Resveratrol results in decreased cell population proliferation, in Urinary Bladder, Cell Line, Tumor (PMID 24587049)
- Resveratrol results in decreased cell population proliferation, in K562 Cells (PMID 24526417)
- Resveratrol results in decreased cell population proliferation, in Killer Cells, Natural, Cell Line, Tumor (PMID 23372833)
- Resveratrol results in decreased cell population proliferation, in Lung, Fibroblasts, Cell Line (PMID 24361291)
- Resveratrol results in decreased cell population proliferation, in Prostate, Cell Line, Tumor (PMID 24361291, 24726691, 25069516)
- Resveratrol results in decreased cell population proliferation, in U937 Cells (PMID 24044363)
- Resveratrol results in decreased cell population proliferation, in Mouth, Epithelial Cells, Cell Line (PMID 24972711)
- Resveratrol results in decreased cell population proliferation, in Erythroid Precursor Cells (PMID 23975182)
- Resveratrol results in decreased cell population proliferation, in Dermis, Fibroblasts (PMID 24317052)
- Resveratrol results in decreased cell population proliferation, in Epidermis, Cell Line, Tumor (PMID 25063218)
- Resveratrol results in decreased cell population proliferation, in Astrocytes, Cell Line, Tumor (PMID 23522185)
- Resveratrol results in decreased cell population proliferation, in Astrocytes, Tumor Cells, Cultured (PMID 23522185)
- Resveratrol results in decreased cell population proliferation, in Hep G2 Cells (PMID 22971900, 26044878)
- Resveratrol results in decreased cell population proliferation, in Neural Stem Cells, Tumor Cells, Cultured (PMID 23651583)
- Resveratrol results in decreased cell population proliferation, in Bronchi, Epithelial Cells, Cell Line, Transformed (PMID 25888808)
- Resveratrol results in decreased cell population proliferation, in Lung, Cell Line, Tumor (PMID 25408576, 25888808, 26772155)
- Resveratrol results in decreased cell population proliferation, in HT29 Cells (PMID 26044878)
- Resveratrol results in decreased cell population proliferation, in Caco-2 Cells (PMID 26044878)
- Resveratrol results in decreased cell population proliferation, in Brain, Cell Line, Tumor (PMID 26537190)
- Resveratrol results in decreased cell population proliferation, in Hypopharynx, Cell Line, Tumor (PMID 27064016)
- Resveratrol results in decreased cell population proliferation, in Breast, Cell Line, Tumor (PMID 25436977, 25448084)
- Resveratrol results in decreased cell population proliferation, in Stomach, Cell Line, Tumor (PMID 26530632)
- Resveratrol results in decreased cell population proliferation, in Kidney, Cell Line, Tumor (PMID 26911335)
- Resveratrol results in decreased cell population proliferation, in Bone and Bones, Osteoblasts, Cell Line, Tumor (PMID 25605016)
- Resveratrol results in decreased cell population proliferation, in Fibroblasts, Cell Line, Tumor (PMID 25667456)
- Resveratrol results in decreased cell population proliferation, in Cervix Uteri, Cell Line, Tumor (PMID 26432044)
- Resveratrol results in decreased cell population proliferation, in Fibroblasts, Cells, Cultured (PMID 25721869)
- Resveratrol results in decreased cell population proliferation, in Pulmonary Alveoli, Cell Line, Tumor (PMID 27008654)
- Resveratrol results in decreased cell population proliferation, in Neuroglia, Cell Line, Tumor (PMID 25070040)
- Resveratrol results in decreased cell population proliferation, in Breast, Keratinocytes, Cells, Cultured (PMID 11214823)
- Resveratrol results in decreased cell population proliferation, in Tongue, Cell Line, Tumor (PMID 32621571)
- Resveratrol results in increased cell population proliferation, in Cell Line, Tumor (PMID 19471118)
- Resveratrol results in increased cell population proliferation, in HEK293 Cells (PMID 22762504)
- Resveratrol results in increased cell population proliferation, in Breast, Cell Line, Tumor (PMID 23298290)
- [[Resveratrol results in increased response to xenobiotic stimulus] which results in increased susceptibility to Fluorouracil] which results in decreased cell population proliferation, in HCT116 Cells (PMID 26310874)
- [[Resveratrol results in increased response to xenobiotic stimulus] which results in increased susceptibility to Fluorouracil] which results in decreased cell population proliferation, in Colon, Cell Line, Tumor (PMID 26310874)
- Sirolimus promotes the reaction [Resveratrol results in decreased cell population proliferation], in Breast, Cell Line, Tumor (PMID 25448084)
- SIRT1 protein affects the reaction [Resveratrol results in decreased cell population proliferation], in HCT116 Cells (PMID 26959057)
- SIRT1 protein affects the reaction [Resveratrol results in decreased cell population proliferation], in Colon, Cell Line, Tumor (PMID 26959057)
- [Vorinostat co-treated with Resveratrol] results in decreased cell population proliferation, in Blood, Tumor Cells, Cultured (PMID 22923501)
- ZFP36 mutant form inhibits the reaction [Resveratrol results in decreased cell population proliferation], in Brain, Cell Line, Tumor (PMID 26537190)
- Resveratrol affects cell redox homeostasis, in Human Umbilical Vein Endothelial Cells (PMID 31151226)
- [Resveratrol affects cell redox homeostasis] which affects the abundance of Reactive Oxygen Species, in Human Umbilical Vein Endothelial Cells (PMID 31151226)
- Resveratrol inhibits the reaction [deoxynivalenol results in decreased cell redox homeostasis], in Hep G2 Cells (PMID 37419272)
- 2,5-di-tert-butylhydroquinone inhibits the reaction [Resveratrol affects cellular calcium ion homeostasis], in Prostate, Cell Line, Tumor (PMID 23898810)
- Calcium deficiency inhibits the reaction [Resveratrol affects cellular calcium ion homeostasis], in Prostate, Cell Line, Tumor (PMID 23898810)
- Resveratrol affects cellular calcium ion homeostasis, in Lung, Cell Line, Tumor (PMID 23680031)
- Resveratrol affects cellular calcium ion homeostasis, in Prostate, Cell Line, Tumor (PMID 23898810)
- Resveratrol inhibits the reaction [2,5-di-tert-butylhydroquinone affects cellular calcium ion homeostasis], in Prostate, Cell Line, Tumor (PMID 23898810)
- Tetradecanoylphorbol Acetate inhibits the reaction [Resveratrol affects cellular calcium ion homeostasis], in Prostate, Cell Line, Tumor (PMID 23898810)
- Resveratrol inhibits the reaction [Glucose results in decreased cellular iron ion homeostasis], in Eye, Retina, Endothelial Cells, Cell Line (PMID 39719253)
- SIRT1 protein promotes the reaction [Resveratrol inhibits the reaction [Glucose results in decreased cellular iron ion homeostasis]], in Eye, Retina, Endothelial Cells, Cell Line (PMID 39719253)
- AKT activator SC79 inhibits the reaction [Resveratrol results in decreased cellular metabolic process], in Tongue, Cell Line, Tumor (PMID 32621571)
- anlotinib inhibits the reaction [Resveratrol results in decreased cellular metabolic process], in Tongue, Cell Line, Tumor (PMID 32621571)
- CBX7 protein inhibits the reaction [Resveratrol results in decreased cellular metabolic process], in Tongue, Cell Line, Tumor (PMID 32621571)
- [indole-3-carbinol co-treated with Resveratrol] results in decreased cellular metabolic process, in Pancreas, Cell Line, Tumor (PMID 32070777)
- nano-diamino-tetrac promotes the reaction [Resveratrol results in decreased cellular metabolic process], in Gingiva, Epidermis, Cell Line, Tumor (PMID 31883986)
- nano-diamino-tetrac promotes the reaction [Resveratrol results in decreased cellular metabolic process], in Tongue, Cell Line, Tumor (PMID 31883986)
- [phenethyl isothiocyanate co-treated with Resveratrol] results in decreased cellular metabolic process, in Pancreas, Cell Line, Tumor (PMID 32070777)
- [Raloxifene Hydrochloride co-treated with Resveratrol] results in decreased cellular metabolic process, in MCF-7 Cells (PMID 29705353)
- [Raloxifene Hydrochloride co-treated with Resveratrol] results in decreased cellular metabolic process, in Breast, Cell Line, Tumor (PMID 29705353)
- Resveratrol inhibits the reaction [2-tert-butylhydroquinone results in decreased cellular metabolic process], in Retinal Pigment Epithelium, Cells, Cultured (PMID 32334435)
- Resveratrol inhibits the reaction [APP protein alternative form results in decreased cellular metabolic process], in PC12 Cells (PMID 31194956)
- Resveratrol inhibits the reaction [Glucose results in increased cellular metabolic process], in Mesangial Cells, Cells, Cultured (PMID 38156429)
- Resveratrol inhibits the reaction [Hydrogen Peroxide results in decreased cellular metabolic process], in Neurons, Cell Line, Tumor (PMID 31638783)
- Resveratrol inhibits the reaction [Hydrogen Peroxide results in decreased cellular metabolic process], in Retinal Pigment Epithelium, Cells, Cultured (PMID 32334435)
- Resveratrol inhibits the reaction [hydroquinone results in decreased cellular metabolic process], in Retinal Pigment Epithelium, Cells, Cultured (PMID 32334435)
- Resveratrol inhibits the reaction [[nickel chloride results in increased abundance of Nickel] which results in decreased cellular metabolic process], in Bronchi, Epithelial Cells, Cell Line (PMID 31943712)
